Causal activity model. Organism: Xenopus laevis.

1. activity of hic1.L [morpholino experiment: PMID 32502469]
   is causally upstream of or within neural crest cell migration [morpholino experiment: PMID 32502469]

Gene products: hic1.L

Model: XB-ART-57058. The transcription factor Hypermethylated in Cancer 1 (Hic1) regulates neural crest migration via interaction with Wnt signaling. PMID:32502469